Glutathione
Clarias gariepinus, Comparative Toxicogenomics Database, MeSH D005978

Effects on cell and tissue processes:
- [[beta-Glucans co-treated with Chlorpyrifos] results in increased glutathione metabolic process] which results in decreased abundance of Glutathione, in Liver (PMID 32500495)
- [[beta-Glucans co-treated with Chlorpyrifos] results in increased glutathione metabolic process] which results in decreased abundance of Glutathione, in Gills (PMID 32500495)
- [[beta-Glucans co-treated with Chlorpyrifos] results in increased glutathione metabolic process] which results in decreased abundance of Glutathione, in Brain (PMID 32500495)
- [[beta-Glucans co-treated with Chlorpyrifos] results in increased glutathione metabolic process] which results in decreased abundance of Glutathione, in Intestines (PMID 32500495)
- beta-Glucans inhibits the reaction [[Chlorpyrifos results in increased glutathione metabolic process] which results in decreased abundance of Glutathione], in Intestines (PMID 32500495)
- [[Biological Products co-treated with Chlorpyrifos] results in increased glutathione metabolic process] which results in decreased abundance of Glutathione, in Intestines (PMID 32500495)
- Biological Products inhibits the reaction [[Chlorpyrifos results in increased glutathione metabolic process] which results in decreased abundance of Glutathione], in Liver (PMID 32500495)
- Biological Products inhibits the reaction [[Chlorpyrifos results in increased glutathione metabolic process] which results in decreased abundance of Glutathione], in Gills (PMID 32500495)
- Biological Products inhibits the reaction [[Chlorpyrifos results in increased glutathione metabolic process] which results in decreased abundance of Glutathione], in Brain (PMID 32500495)
- Biological Products inhibits the reaction [[Chlorpyrifos results in increased glutathione metabolic process] which results in decreased abundance of Glutathione], in Intestines (PMID 32500495)
- [Chlorpyrifos results in increased glutathione metabolic process] which results in decreased abundance of Glutathione, in Liver (PMID 32500495)
- [Chlorpyrifos results in increased glutathione metabolic process] which results in decreased abundance of Glutathione, in Gills (PMID 32500495)
- [Chlorpyrifos results in increased glutathione metabolic process] which results in decreased abundance of Glutathione, in Brain (PMID 32500495)
- [Chlorpyrifos results in increased glutathione metabolic process] which results in decreased abundance of Glutathione, in Intestines (PMID 32500495)
